EC 4.1.99.22: GTP 3',8-cyclase (BRENDA) (part 2 of 2)
Reaction: GTP + S-adenosyl-L-methionine + reduced electron acceptor = (8S)-3',8-cyclo-7,8-dihydroguanosine 5'-triphosphate + 5'-deoxyadenosine + L-methionine + oxidized electron acceptor

Protein in Arabidopsis thaliana Col-0: CNX2 (Q39055) [Kruse 2018]
Natural substrates and products in Arabidopsis thaliana Col-0: GTP + S-adenosyl-L-methionine + reduced electron acceptor -> (8S)-3',8-cyclo-7,8-dihydroguanosine 5'-triphosphate + 5'-deoxyadenosine + L-methionine + oxidized electron acceptor [Kruse 2018]

Protein in Escherichia coli BW25113: studied in [Buehning 2017]

References:
[Kruse 2018] Kruse, I.; Maclean, A.E.; Hill, L.; Balk, J. Genetic dissection of cyclic pyranopterin monophosphate biosynthesis in plant mitochondria (2018), Biochem. J., 475, 495-509 .
[Buehning 2017] Buehning, M.; Valleriani, A.; Leimkuehler, S. The role of SufS is restricted to Fe-S cluster biosynthesis in Escherichia coli (2017), Biochemistry, 56, 1987-2000 .